Tryptophan synthase beta chain (gene TRPB, UniProt A0Q8M6, HMDBP13312)

Organism: Francisella tularensis subsp. novicida U112
EC: 4.2.1.20
Specific function: The beta subunit is responsible for the synthesis of L-tryptophan from indole and L-serine.
Domains: PALP (PF00291)

Pathways:
Biosynthesis of amino acids (map01230); Biosynthesis of secondary metabolites (map01110); Glycine, serine and threonine metabolism (map00260); L-tryptophan biosynthesis; Phenylalanine, tyrosine and tryptophan biosynthesis (map00400)

Gene Ontology:
Molecular function: tryptophan synthase activity

References:
PMID 17550600